UMP biosynthesis via salvage pathway in Lactobacillus helveticus (strain DPC 4571)

Class: Pyrimidine metabolism

Sub-pathway: UMP from uracil
Step 1 of 1: Uracil phosphoribosyltransferase, gene upp (lhv_0805), UniProt A8YUJ4, EC 2.4.2.9
  UMP + diphosphate = 5-phospho-alpha-D-ribose 1-diphosphate + uracil [RHEA:13017]
  Cofactors: Mg(2+)
  Regulation: Allosterically activated by GTP.
  Function: Catalyzes the conversion of uracil and 5-phospho-alpha-D-ribose 1-diphosphate (PRPP) to UMP and diphosphate.
  Evidence for the pathway: by sequence model

Sub-pathway: UMP from uridine
Step 1 of 1: Uridine kinase, gene udk (lhv_0596), UniProt A8YU29, EC 2.7.1.48
  uridine + ATP = UMP + ADP + H(+) [RHEA:16825]
  cytidine + ATP = CMP + ADP + H(+) [RHEA:24674]
  Location: Cytoplasm
  Evidence for the pathway: by sequence model
